IMP biosynthesis via de novo pathway in Mycolicibacterium vanbaalenii (strain DSM 7251 / JCM 13017 / BCRC 16820 / KCTC 9966 / NRRL B-24157 / PYR-1) (Mycobacterium vanbaalenii)

Class: Purine metabolism

Sub-pathway: 5-amino-1-(5-phospho-D-ribosyl)imidazole-4-carboxamide from 5-amino-1-(5-phospho-D-ribosyl)imidazole-4-carboxylate
Step 1 of 2: Phosphoribosylaminoimidazole-succinocarboxamide synthase, gene purC (Mvan_5138), UniProt A1TFF9, EC 6.3.2.6
  5-amino-1-(5-phospho-D-ribosyl)imidazole-4-carboxylate + L-aspartate + ATP = (2S)-2-[5-amino-1-(5-phospho-beta-D-ribosyl)imidazole-4-carboxamido]succinate + ADP + phosphate + 2 H(+) [RHEA:22628]
  Evidence for the pathway: by sequence model

Sub-pathway: N(2)-formyl-N(1)-(5-phospho-D-ribosyl)glycinamide from N(1)-(5-phospho-D-ribosyl)glycinamide (formate route)
Step 1 of 1: Formate-dependent phosphoribosylglycinamide formyltransferase, gene purT (Mvan_4678), UniProt A1TE53, EC 6.3.1.21
  N(1)-(5-phospho-beta-D-ribosyl)glycinamide + formate + ATP => N(2)-formyl-N(1)-(5-phospho-beta-D-ribosyl)glycinamide + ADP + phosphate + H(+) [RHEA:24829]
  Evidence for the pathway: by sequence model

Sub-pathway: 5-amino-1-(5-phospho-D-ribosyl)imidazole from N(2)-formyl-N(1)-(5-phospho-D-ribosyl)glycinamide
Step 1 of 2: Phosphoribosylformylglycinamidine synthase subunit PurL, gene purL (Mvan_5119), UniProt A1TFE0, EC 6.3.5.3
  N(2)-formyl-N(1)-(5-phospho-beta-D-ribosyl)glycinamide + L-glutamine + ATP + H2O = 2-formamido-N(1)-(5-O-phospho-beta-D-ribosyl)acetamidine + L-glutamate + ADP + phosphate + H(+) [RHEA:17129]
  Location: Cytoplasm
  Evidence for the pathway: by sequence model
